Lipoyl-AMP (cpd14955) in ModelSEED biochemistry

formula C18H25N5O8PS2, charge -1, mass 534.0; SMILES Nc1ncnc2c1ncn2[C@@H]1O[C@H](COP(=O)([O-])OC(=O)CCCC[C@@H]2CCSS2)[C@@H](O)[C@H]1O; InChIKey QWEGOCJRZOKSOE-ADUAKINBSA-M

Synonyms: (R)-lipoyl-5'-AMP; (lipoyl)adenylate; 5'-O-[({5-[(3R)-1,2-dithiolan-3-yl]pentanoyl}oxy)phosphinato]adenosine; [(R)-lipoyl]adenylate; lipoyl-adenylate

KEGG C16238; MetaCyc LIPOYL-AMP; ChEBI 83091; BiGG lipoamp

Formed in:
- ATP + H+ + Lipoate <=> PPi + Lipoyl-AMP (rxn07584, EC 2.7.7.63)
- ATP + H+ + (R)-Lipoic acid <=> PPi + Lipoyl-AMP (rxn15699, EC 2.7.7.63)
Consumed in:
- Lipoyl-AMP + Apoprotein <=> AMP + 2 H+ + Protein N6-(lipoyl)lysine (rxn07585, EC 2.7.7.63)
- Lipoyl-AMP + Apo-GcvH <=> AMP + PROTEIN-LIPOYLLYSINE (rxn23337, EC 2.7.7.63)
- Lipoyl-AMP + Lipoyl-Protein <=> AMP + Lipoyl-Protein-N6-lipoyllysine (rxn25056, EC 2.7.7.63)
- Lipoyl-AMP + BCCP-monomers <=> AMP + 2 H+ + Lipoyl-Protein-N6-lipoyllysine (rxn41745)
- Lipoyl-AMP + Gcv-H <=> AMP + 2 H+ + PROTEIN-LIPOYLLYSINE (rxn41963)
- Lipoyl-AMP + L-lysyl-[lipoyl-carrier protein] <=> AMP + 2 H+ + (R)-N(6)-lipoyl-L-lysyl-[lipoyl-carrier protein] (rxn49351)